nitrate reduction VI (assimilatory)

Source: MetaCyc pathway diagram

Identifier: PWY490-3

Processes:
1. 2 H+ + nitrate + 2 a reduced ferredoxin [iron-sulfur] cluster => 2 an oxidized ferredoxin [iron-sulfur] cluster + H2O + nitrite
   catalysed by: NarB; assimilatory nitrate reductase
2. nitrite + 6 a reduced ferredoxin [iron-sulfur] cluster + 8 H+ => 6 an oxidized ferredoxin [iron-sulfur] cluster + ammonium + 2 H2O
   catalysed by: NirA (needs or is activated by siroheme) (inhibited by carbamoyl phosphate, cyanate)
3. ammonium + 2-oxoglutarate + H+ + NADPH <=> glu + H2O + NADP+
   catalysed by: glutamate dehydrogenase 1 (NADP-dependent); GdhA (inhibited by D-glt, gln, L-homoserine); GdhB (inhibited by glu, hydroxylamine, NADP+, succinate); Gdh (inhibited by PLP, N-ethylmaleimide); glutamate dehydrogenase 2 (NADP-dependent); glutamate synthase (GltB, GltD)
4. ATP + ammonium + glu => gln + H+ + ADP + phosphate
   catalysed by: glutamine synthetase; GS1; glutamine synthetase, type II (tetramer); GlnA (needs or is activated by Mn2+) (inhibited by carbamoyl phosphate, his, D,L- γ-hydroxyphosphinothricin, ser, ala, gly, AMP, D,L-α-methylphosphinothricin, 2-amino-3-(phosphomethylphosphinyl)propanoate, D,L-cyclohexanephosphinothricin, γ-methylphosphinothricin, L-methionine-D,L-sulphoximine, CTP, D-glucosamine 6-phosphate, trp, L-phosphinothricin); GlnT; glutamine synthetase, type II; GlnA; glutamine synthetase, type IV; glutamine synthetase, type II (octamer); GlnN; GluN
